Reaction: H2O + O2 + N1-Acetylputrescine <-> NH3 + H2O2 + N4-Acetylaminobutanal (SABIO-RK)